Text mining of the figure suggests these Homo sapiens genes: PAM, PLCB2, MLC1, RHOD, PLCB4, ROCK2, PLCB1, ROCK1, PLCB3, MAPK1, SLC2A4RG, MAPK3

Caption: PDC113.824-mediated biased signaling effects through FP receptor. PGF2α induces ERK1/2 activation via Gαq, and actin reorganization and contraction through Gα12. PDC113.824 increases the coupling of the FP receptor to Gαq, which increases PGF2α-mediated activation of PKCβI and ERK1/2 (i.e. acts as a positive allosteric modulator, PAM). In contrast, PDC113.824 reduces PGF2α-induced cytoskeletal reorganization, modulation of cell ruffling, and myometrial cell contraction via decreased coupling of FP to Gα12 (i.e. acts as a negative allosteric modulator, NAM). FP receptor-mediated activation of phospholipase Cβ (PLCβ) and production of inositol trisphosphate (IP3) promotes intracellular Ca2+ release, which stimulates Ca2+-dependent, calmodulin-mediated activation of myosin light chain kinase and subsequent phosphorylation of myosin light chain to promote smooth muscle cell contraction. Activation of the Rho-ROCK pathway through Gα12 facilitates inhibitory regulation of the myosin light chain (MLC) phosphatase and the increase in myosin light chain phosphorylation, which maintains the cell in the contracted state ().
Paper: A Novel Biased Allosteric Compound Inhibitor of Parturition Selectively Impedes the Prostaglandin F2α-mediated Rho/ROCK Signaling Pathway. Eugénie Goupil, et al. J Biol Chem. 2010 Aug 13;285(33):25624-25636. PMC2919126, F10
Pathway figure: PDC113.824-mediated biased signaling effects through FP receptor
